Caption: Simplified biosynthetic pathway of ustethylin A with 1–6 as shunt products after alcoholic feeding
Paper: Benzoyl ester formation in Aspergillus ustus by hijacking the polyketide acyl intermediates with alcohols. Liujuan Zheng, et al. Arch Microbiol. 2021;203(4):1795-1800. PMC8055633, SF1
Pathway figure: Benzoyl ester formation in Aspergillus ustus by hijacking the polyketide acyl intermediates with alcohols
